microRNA: rno-miR-30c-5p
Species: Rattus norvegicus
Database: miRTarBase
Content: experimentally tested microRNA to target interactions; genes are those of the organism named

Repressed targets with strong evidence (3):
- Camk2d (calcium/calmodulin-dependent protein kinase II delta): Luciferase reporter assay, qRT-PCR, Western blot; PMID 27199283
- Ccn2 (cellular communication network factor 2): Luciferase reporter assay, Western blot; PMID 19096030
- Tp53 (tumor protein p53): Luciferase reporter assay, Western blot (site AGGUUUGAGGUUCGUGUUUGU, AAGCCUGUCUGCA); PMID 27221738
